Organism: Homo sapiens
Source: OmniPath curated transcription factor targets

Targets, with the resources that list them (1):
- MYC (MYC proto-oncogene, bHLH transcription factor): TRRUST; PMID 24782528

Transcription factor: WDR5 (WD repeat domain 5)
